Pathway figure: BRCA1 and BRCA2: different roles in a common pathway of genome protection
Paper: BRCA1 and BRCA2: different roles in a common pathway of genome protection. Rohini Roy, et al. Nat Rev Cancer. ;12(1):68-78. PMC4972490, F3

Caption: Exogenous agents produce DNA double-strand breaks (DSBs) with two ends (a), whereas during replication, blocking lesions on the template strand can produce either one-ended DSBs (b) or daughter-strand gaps (DSGs) (c), both of which are preferentially repaired in the S and G2 phases of the cell cycle by the BRCA1–BRCA2-mediated homologous recombination (HR) pathway. During replication, template strand lesions may be repaired either behind the fork or at the fork. Gaps associated with lesions on the parental strand behind the fork cannot be removed by base excision repair (BER) because an undamaged template is needed for repair; therefore, HR is the only available pathway for the repair of DSGs. Cells lacking functional BRCA1 or BRCA2 exhibit an abundance of chromatid breaks, which indicates an attempt to repair DSGs in the absence of a functional BRCA-mediated HR pathway. DSBs that remain unrepaired behind a replication fork can also produce chromatid breaks or aberrant junctions or exchanges. Hence, BRCA1 and BRCA2 have crucial roles in the repair of replication-associated lesions at or behind the replication fork. NHEJ, non-homologous end-joining.
